# Zur regulon

Organism: Staphylococcus carnosus subsp. carnosus TM300
Source: RegPrecise 3
Regulator type: Transcription factor
Regulation mode: repressor
Size: 12 genes in 8 operons
Method: comparative genomics reconstruction; positions are relative to the first gene's start codon

Regulated operons:
- znuC-znuB-zur. Site: TTAATCGTAAGCATTACAATTTA at -65 (score 6.2). Genes: znuC (Sca_1177): Zinc ABC transporter, ATP-binding protein ZnuC; znuB (Sca_1176): Zinc ABC transporter, inner membrane permease protein ZnuB; zur (Sca_1175): Zinc homeostasis transcriptional regulator Zur, Fur family.
- yciC. Site: TAAATCGTAATTATTACGATTAA at -58 (score 7.1). Genes: yciC (Sca_1955): Putative metal chaperone, involved in Zn homeostasis, GTPase of COG0523 family.
- Sca_0100. Site: TAAATCGAAATCATTACGCTTAA at -51 (score 6.1). Genes: Sca_0100: putative alkylmercury lyase.
- SA2370-SA2369-SA2368. Site: TAAAACATAACGATTACGATTTA at -83 (score 6.4). Genes: SA2370 (Sca_1906): hypothetical protein; SA2369 (Sca_1905): hypothetical protein; SA2368 (Sca_1904): hypothetical protein.
- SA0806. Site: TAAATCGAAATTATTACGATTTA at -36 (score 7). Genes: SA0806 (Sca_0550): hypothetical protein.
- rpsN2. Site: TAAATCGTAATAATTACGATTAT at -54 (score 6.7). Genes: rpsN2 (Sca_0977): 30S ribosomal protein S14.
- rpmG2. Site: ATAATCGTAATTATTACGATTTA at -227 (score 6.7). Genes: rpmG2 (Sca_0976): 50S ribosomal protein L33.
- znuA. Site: TAAACCATAATGATTACGATTTG at -40 (score 6.3). Genes: znuA (Sca_1971): Zinc ABC transporter, periplasmic-binding protein ZnuA.

Biological process: Zinc homeostasis
Effector: Zinc ion, (Zn2+)
Regulator family: FUR
Regulator locus tag: Sca_1175
Regulog: Zur - Staphylococcaceae
